EC 2.3.1.170: 6'-deoxychalcone synthase

Reaction catalysed:
- 4-coumaroyl-CoA + 3 malonyl-CoA + NADPH + 4 H(+) = isoliquiritigenin + 3 CO2 + NADP(+) + 4 CoA + H2O
Comments:
- Isoliquiritigenin is the precursor of liquiritigenin, a 5-deoxyflavanone.
Class: Transferases (EC 2.-.-.-) > Acyltransferases (EC 2.3.-.-) > Transferring groups other than amino-acyl groups (EC 2.3.1.-)
Rhea reactions: 4-coumaroyl-CoA + 3 malonyl-CoA + NADPH + 4 H(+) = isoliquiritigenin + 3 CO2 + NADP(+) + 4 CoA + H2O (RHEA:10584)
Pathways recorded on its proteins:
- Phytoalexin biosynthesis; glyceollin biosynthesis (1)

Swiss-Prot proteins (1 in 1 organisms):
- Glycine max (Soybean) (Glycine hispida): P26690
